Caption: Molecules detected at altered levels in T24MshPFN1- versus T24MshSCR transduced cells are marked. An overall decrease in the activity of the pathway is predicted. The pathway was generated by Ingenuity pathway Analysis software (IPA) and further adjusted to depict schematically the main modules that were introduced in this study.
Paper: Silencing of Profilin-1 suppresses cell adhesion and tumor growth via predicted alterations in integrin and Ca2+ signaling in T24M-based bladder cancer models. Maria Frantzi, et al. Oncotarget. 2016 Oct 25;7(43):70750-70768. PMC5342587, F7
Pathway figure: Silencing of Profilin-1 suppresses cell adhesion and tumor growth via predicted alterations in integrin and Ca2+ signaling in T24M-based bladder cancer models
